A compound

Properties:
Formula: C20H32O2
Exact mass: 304.2402
Mol weight: 304.47

Classification:
Phytochemical compounds > Terpenoids > Diterpenoids (C20) > Labdanes

Name of this compound: 2-Ketoepimanool
KEGG compound C09124

Cross-references:
CAS: 86561-13-9
PubChem: 11316
ChEBI: 1182
KNApSAcK: C00003449
J-GLOBAL: J2.768.717B
